purine nucleobases degradation I (anaerobic)

24 reactions in ModelSEED biochemistry, ordered through shared intermediates.

1. ATP:acetate phosphotransferase (rxn00225): ATP + Acetate <=> ADP + Acetylphosphate. EC 2.7.2.1, 2.7.2.15; dG'0 3.2 +/- 0.4 kcal/mol (openTECR)
2. acetyl-phosphate ammonia:thioredoxin disulfide oxidoreductase (glycine-forming) (rxn24309): NH3 + Acetylphosphate + Ox-Thioredoxin <=> Phosphate + Glycine + Red-Thioredoxin. EC 1.21.4.2
3. Formate:NAD+ oxidoreductase (rxn00371): NAD + Formate <=> NADH + CO2. EC 1.17.1.9, 1.2.1.2
4. 5,10-Methenyltetrahydrofolate 5-hydrolase (decyclizing) (rxn01211): H2O + 5-10-Methenyltetrahydrofolate <=> H+ + 10-Formyltetrahydrofolate. EC 3.5.4.9; dG'0 -0.4 +/- 1.3 kcal/mol (openTECR)
5. 10-Formyltetrahydrofolate amidohydrolase (rxn00691): H2O + 10-Formyltetrahydrofolate => Formate + H+ + Tetrahydrofolate. EC 3.5.1.10; dG'0 -6.0 +/- 0.5 kcal/mol (eQuilibrator)
6. 5-Formiminotetrahydrofolate:glycine N-formiminotransferase (rxn01968): Glycine + 5-Formiminotetrahydrofolate <=> Tetrahydrofolate + Formiminoglycine. EC 2.1.2.4; dG'0 -0.8 +/- 0.2 kcal/mol (openTECR)
7. Guanine aminohydrolase (rxn01225): H2O + H+ + Guanine <=> NH3 + XAN. EC 3.5.4.3
8. xanthine:NAD+ oxidoreductase (rxn01522): H2O + NAD + XAN <=> NADH + H+ + Urate. EC 1.1.1.204, 1.17.1.4
9. 5-Formiminotetrahydrofolate ammonia-lyase (cyclizing) (rxn01654): NH3 + 5-10-Methenyltetrahydrofolate => 2 H+ + 5-Formiminotetrahydrofolate. EC 4.3.1.4
10. unnamed reaction (rxn41061): Glycine + 5-Formiminotetrahydrofolate <=> Formiminoglycine + THF-GLU-N. EC 2.1.2.4
11. R04026 (rxn02827): H2O + Imidazolone => Formiminoglycine. EC 3.5.2.-
12. 4-aminoimidazole aminohydrolase (rxn03234): NH3 + Imidazolone => H2O + Aminoimidazole. EC 3.5.4.8
13. RXN-8752.c (rxn25125): H2O + 6,8-dihydroxypurine => H+ + Urate
14. RXN-8755.c (rxn25128): H2O + Purine => 2 H+ + HYXN
15. hypoxanthine:NAD+ oxidoreductase (rxn01297): H2O + NAD + HYXN <=> NADH + H+ + XAN. EC 1.17.1.4
16. R02141 (rxn01543): H2O + XAN => H+ + 5-Ureido-4-imidazole carboxylate. EC 3.5.2.-
17. R04857 (rxn03323): H2O + 2 H+ + 5-Ureido-4-imidazole carboxylate <=> CO2 + NH3 + 5-Amino-4-imidazole carboxylate. EC 3.5.3.-
18. R04732 (rxn03235): H+ + 5-Amino-4-imidazole carboxylate => CO2 + Aminoimidazole. EC 4.1.1.-
19. unnamed reaction (rxn42719): H2O + Purine + Acceptor <=> HYXN + Donor-H2
20. unnamed reaction (rxn45959): H2O + 2 NAD + H+ + 6,8-dihydroxypurine => 2 NADH + Urate
21. unnamed reaction (rxn46254): H2O + 5-10-METHENYL-THF-GLU-N <=> H+ + FORMYL-THF-GLU-N. EC 3.5.4.9
22. 10-formyltetrahydrofolate amidohydrolase (rxn48075): H2O + FORMYL-THF-GLU-N <=> Formate + H+ + THF-GLU-N. EC 3.5.1.10
23. unnamed reaction (rxn47906): H2O + NH3 + Acetylphosphate + Ox-Thioredoxin <=> Phosphate + Glycine + H+ + Red-Thioredoxin. EC 1.21.4.2
24. unnamed reaction (rxn48027): 2 H+ + 5-Formiminotetrahydrofolate <=> NH3 + 5-10-METHENYL-THF-GLU-N. EC 4.3.1.4

Classes: Purine Nucleotide Degradation; Nucleoside and Nucleotide Degradation; ; Generation of Precursor Metabolite and Energy; Degradation/Utilization/Assimilation

Contains: formate oxidation to CO2; glycine degradation (Stickland reaction)